A KEGG ortholog group

## Diseases
* Amyotrophic lateral sclerosis (ALS) (H00058)
* Short rib-polydactyly syndrome (H00511)
* Short-rib thoracic dysplasia (H02157)

## Functional classification
* KEGG Orthology (KO) > Brite Hierarchies > Protein families: metabolism > Protein kinases
* KEGG Orthology (KO) > Brite Hierarchies > Protein families: genetic information processing > DNA repair and recombination proteins
* KEGG Orthology (KO) > Brite Hierarchies > Protein families: signaling and cellular processes > Cilium and associated proteins
* Enzymes > 2. Transferases > 2.7  Transferring phosphorus-containing groups > 2.7.11  Protein-serine/threonine kinases > 2.7.11.1  non-specific serine/threonine protein kinase
* Protein kinases > Serine/threonine kinases: Other > NEK family
* DNA repair and recombination proteins > Eukaryotic type > Check point factors > Other check point factors
* Cilium and associated proteins > Primary cilia and associated proteins > Other primary cilia associated proteins

Name of this ortholog: serine/threonine-protein kinase Nek1/4/5
KEGG ortholog K08857
Symbol: NEK1_4_5
EC: 2.7.11.1

## Genes in model organisms
* Homo sapiens (human): NEK5, NEK1, NEK4
* Mus musculus (house mouse): Nek1, Nek4, Nek5
* Arabidopsis thaliana (thale cress): NEK1, NEK2, Nek7, NEK5, NEK6, NEK4, NEK3
* Rattus norvegicus (rat): Nek1, Nek4, Nek5
* Danio rerio (zebrafish): nek4, nek1
* Oryza sativa japonica (Japanese rice): 4324792, NEK6, NEK1, B1110B01.5, NEK3, NEK2

## References
* Thiel C et al. NEK1 mutations cause short-rib polydactyly syndrome type majewski. Am J Hum Genet 88:106-14 (2011) doi:10.1016/j.ajhg.2010.12.004
* Levedakou EN et al. Two novel human serine/threonine kinases with homologies to the cell cycle regulating Xenopus MO15, and NIMA kinases: cloning and characterization of their expression pattern. Oncogene 9:1977-88 (1994) PMID:8208544
